MNXR179425: RXN-2008

Reaction: benzoyl-CoA (MNXM1363941) = 2-hydroxybenzoyl-CoA (MNXM1364304)
Not balanced or not checked.

The same reaction in each source database:
- ModelSEED rxn30802 (RXN-2008; reac_687): Benzoyl-CoA = 2-hydroxybenzoyl-CoA
